Data on one enzyme class from the literature (BRENDA)
Reaction: [protein]-L-serine = [protein]-D-serine

Shikata, Y.; Ohe, H.; Mano, N.; Kuwada, M.; Asakawa, N. Structural analysis of N-linked carbohydrate chains of funnel web spider (Agelenopsis aperta) venom peptide isomerase (1998), Biosci. Biotechnol. Biochem., 62, 1211-1215.
Organisms: Agelenopsis aperta
Substrates and products: [Protein]-L-serine -> [Protein]-D-serine
Source tissue: venom
Post-translational modification: glycoprotein (contains six kinds of N-linked carbohydrate chains of truncated high-mannose type, with a fucose alpha1-6 linked to the reducing N-acetylglucosamine in approximately 80% of them)

Shikata, Y.; Watanabe, T.; Teramoto, T.; Inoue, A.; Kawakami, Y.; Nishizawa, Y.; Katayama, K.; Kuwada, M. Isolation and characterization of a peptide isomerase from funnel web spider venom (1995), J. Biol. Chem., 270, 16719-16723.
Organisms: Agelenopsis aperta
Substrates and products: [Protein]-L-serine -> [Protein]-D-serine (specifically interconverts the configuration of Ser46 of a 48-amino-acid peptide omega-agatoxin-TK, the conversion rate from L-Ser to D-Ser is approximately two times faster than the reverse reaction)
Source tissue: venom
Post-translational modification: glycoprotein (contains one N-linked oligosaccharide chain with a simple trimannosyl core structure)
Subunits: x * 29418, matrix-assisted laser desorption mass spectrometry. The 29418 MW polypeptide consists of an 18-residue light chain and a 243-residue heavy chain connected by a single disulfide bridge. The heavy chain contains three intramolecular disulfide bridges and the N-linked oligosaccharide
Molecular weight: 29418 Da (x * 29418, matrix-assisted laser desorption mass spectrometry. The 29418 MW polypeptide consists of an 18-residue light chain and a 243-residue heavy chain connected by a single disulfide bridge. The heavy chain contains three intramolecular disulfide bridges and the N-linked oligosaccharide)

Pellon, A.; Ramirez-Garcia, A.; Antoran, A.; Fernandez-Molina, J.V.; Abad-Diaz-de-Cerio, A.; Montanez, D.; Sevilla, M.J.; Rementeria, A.; Hernando, F.L. Scedosporium prolificans immunomes against human salivary immunoglobulin A (2014), Fungal Biol., 118, 94-105.
Organisms: Lomentospora prolificans
Function: physiological function the enzyme is an immunodominant antigen in the human host
Source tissue: conidium
Application: pharmacology the enzyme is a candidate for the development of diagnostic tools or therapeutic strategies against the multidrug resistant pathogen related to serious infections mainly affecting immunocompromised individuals
Organism: a clinical isolate

Enzyme: EC 5.1.1.16: protein-serine epimerase.
Class: Isomerases > Racemases and epimerases > Acting on amino acids and derivatives
Synonyms: Isomerase, peptide serine, Peptide D-serine-L-serine isomerase, Peptide serine isomerase, Peptidyl-prolyl cis-trans isomerase, Protein-serine racemase, Serine isomerase
Pellon 2014, Protein: CECT 20842
Pellon 2014, Names used: Peptidyl-prolyl cis-trans isomerase